DNA nucleotidylexotransferase
Rhea reaction RHEA:22508 (part 4 of 4)

Enzyme classification: EC 2.7.7.31, DNA nucleotidylexotransferase; EC 2.7.7.49, RNA-directed DNA polymerase; EC 2.7.7.7, DNA-directed DNA polymerase
Equation: DNA(n) + a 2'-deoxyribonucleoside 5'-triphosphate = DNA(n+1) + diphosphate
Left side:
- DNA(n): POLYMER:17339; formula H2O(C5H7O5PR)n, charge (0)(-1)n; polymer of CHEBI:173112
- a 2'-deoxyribonucleoside 5'-triphosphate [2'-deoxyribonucleoside 5'-triphosphate(4−)]: CHEBI:61560; formula C5H8O12P3R, charge -4; SMILES *[C@H]1C[C@H](O)[C@@H](COP(=O)([O-])OP(=O)([O-])OP(=O)([O-])[O-])O1
Right side:
- DNA(n+1): POLYMER:17340; formula H2O(C5H7O5PR)n+1, charge (0)(-1)n+1; polymer of CHEBI:173112
- diphosphate [diphosphate(3−)]: CHEBI:33019; formula HO7P2, charge -3; SMILES O=P([O-])([O-])OP(=O)([O-])O
Status: approved, chemically balanced.
Gene Ontology function: GO:0034061 DNA polymerase activity
Cross-references: EcoCyc DNA-NUCLEOTIDYLEXOTRANSFERASE-RXN; MetaCyc DNA-NUCLEOTIDYLEXOTRANSFERASE-RXN; EcoCyc DNA-DIRECTED-DNA-POLYMERASE-RXN; MetaCyc DNA-DIRECTED-DNA-POLYMERASE-RXN; KEGG R00379
General form of 2 reaction(s):
- dZTP + DNA(n) = DNA(n)-Z + diphosphate (RHEA:67728)
- DNA(n) + dCTP = DNA(n)-C + diphosphate (RHEA:86319)

- Yersinia pseudotuberculosis serotype O:1b (strain IP 31758): dinB, DNA polymerase IV (A7FLI9; by sequence model)
- Zea mays (Maize): DNA polymerase (P10582)

Literature: PMID:4316301, PMID:4316300, PMID:13563462, PMID:4288534, PMID:4957767, PMID:14459258
